PPI network constructed based on the genes with differential expression between the M2 and M0 groups in the intersection of GSE18686 and GSE35449
Modular bioinformatics analysis demonstrates that a Toll-like receptor signaling pathway is involved in the regulation of macrophage polarization. Biao Ma, et al. Mol Med Rep. 2018 Nov;18(5):4313-4320. PMC6172368, F2

PPI network constructed based on the genes with differential expression between the M2 and M0 groups in the intersection of GSE18686 and GSE35449. The network is undirected, where a circular node represents a protein and a gray line represents an interaction between nodes. Red nodes indicate proteins with the highest degree in the PPI network. PPI, protein-protein interaction.

Automatic matches of the figure's words to Homo sapiens gene names (unchecked): SP140, AIM2, ANKRD22, SLAMF1, CRABP2, NCF1C, ETV7, IL27, PARP9, NCF1, BATF2, SLAMF7, IFI27, TRIM22, SOCS1, HLA-F, ISG20, IDO1, DDX60, RSAD2, IFITM1, GCH1, IL18, IL6, XAF1, ZNFX1, IRF1, IFIH1, STAT4, IFIT3, TAP1, STAT2, SOD2, CYBRD1, GBP1, IFIT2, ISG15, TLR5, CD38, LAP3, GPX3, APOC1, LPL, GBP4, IRF7, GBP2, TNFAIP6, PARP14, CCL8, PLAU, PTGS2, MT2A, CD274, MT1H, SCARB1, PSME2, FABP3, PSMB5, LGALS3BP, MT1X, EPAS1, TBXAS1, MT1A, ENPP2, CYP27A1, PSMB9, MT1F, MT1E, MT1G, CXCL10, IFI44L
Automatic matches of the figure's words to Mus musculus gene names (unchecked): Sp140, Aim2, Ankrd22, Slamf1, Crabp2, Il27, Parp9, Ncf1, Batf2, Slamf7, Ifi27, Socs1, Isg20, Ido1, Ddx60, Rsad2, Ifitm1, Gch1, Il18, Il6, Xaf1, Znfx1, Irf1, Ifih1, Stat4, Ifit3, Tap1, Stat2, Sod2, Cybrd1, Ifit2, Isg15, Tlr5, Cd38, Lap3, Gpx3, Apoc1, Lpl, Gbp4, Irf7, Gbp2, Tnfaip6, Parp14, Ccl8, Plau, Ptgs2, Cd274, Scarb1, Psme2, Fabp3, Psmb5, Lgals3bp, Epas1, Tbxas1, Enpp2, Cyp27a1, Psmb9, Cxcl10, Ifi44l, Pas1
